Transport systems of one family in the Transporter Classification Database (Putative transport proteins).

DUF4345 domain containing protein of 128 aas and 4 TMSs. This protein has been shown to be essntial for phage infection and may play a role in lipopolysaccharide synthesis or export (Gonzalez et al. 2018).
Example: DUF4345 protein of Agrobacterium sp. (strain H13-3) (Rhizobium lupini)
Protein: F0L3E4 - Uncharacterized protein - Agrobacterium sp. (strain H13-3) - 4 TMS

DUF4345 protein of 120 aas and 4 TMSs.
Example: DUF4345 protein of Ruegeria meonggei
Protein: WP_085824191.1 - DUF4345 domain-containing protein - Ruegeria meonggei - 3 TMS

DUF4345 domain-containing proteinof 121 aas and 4 TMSs.
Example: DUF4345 protein of Pseudonocardia alni
Protein: WP_100879332.1 - DUF4345 domain-containing protein - Pseudonocardia alni - 4 TMS

DUF4345 domain-containing protein of 127 aas and 4 TMSs.
Example: DUF4345 protein of Hyphomonas chukchiensis
Protein: WP_034739441.1 - DUF4345 domain-containing protein - Hyphomonas chukchiensis - 4 TMS

DUF4345 domain-containing protein of 118 aas and 3 or 4 TMSs.
Example: DUF4345 protein of Leptolyngbya sp. JSC-1
Protein: WP_036011310.1 - DUF4345 domain-containing protein [[Leptolyngbya] sp. JSC-1] - [Leptolyngbya] sp. JSC-1 - 3 TMS

DUF4267 domain-containing proteinof 124 aas and 4 TM
Example: DUF4267 protein of Nonomuraea candida
Protein: WP_043640390.1 - DUF4267 domain-containing protein - Nonomuraea candida - 3 TMS

DUF4345 domain-containing proteinof 142 aas and 4 TM
Example: DUF4345 protein of Thioclava sediminum
Protein: WP_078604156.1 - DUF4345 domain-containing protein - Thioclava sediminum - 4 TMS

Uncharacterized protein BRC61_02080of 166 aas and 3 TMSs.
Example: UP of Halobacteriales archaeon
Protein: PSP24420.1 - hypothetical protein BRC61_02080 - Halobacteriales archaeon QH_10_65_19 - 3 TMS

Uncharacterized protein of 130 aas and 4 TMSs
Example: UP of Chloroflexi bacterium
Protein: OGN98305.1 - hypothetical protein A2Z71_03020 - Chloroflexi bacterium RBG_13_50_21 - 4 TMS

Uncharacterized protein of 128 aas and 4 TMSs
Example: UP of Candidatus Thorarchaeota archaeon SMTZ-45 (sediment metagenome)
Protein: KXH70195 - KXH70195.1 hypothetical protein AM326_01235 - Candidatus Thorarchaeota archaeon SMTZ-45 - 4 TMS

Uncharacterized protein of 128 aas and 4 TMSs
Example: UP of Lokiarchaeum sp. GC14_75 (marine sediment metagenome)
Protein: KKK44046 - KKK44046.1 hypothetical protein Lokiarch_21640 - Lokiarchaeum sp. GC14_75 - 4 TMS

Uncharacterized protein of 126 aas and 4 TMSs
Example: UP of Candidatus Woesearchaeota archaeon
Protein: PIN75093.1 - hypothetical protein COV18_05045 - Candidatus Woesearchaeota archaeon CG10_big_fil_rev_8_21_14_0_10_37_12 - 4 TMS

Uncharacterized protein of 275 aas and 8 TMSs in a 4 + 4 TMS arrangement.
Example: UP of Crenarchaeota archaeon (soil metagenome)
Protein: OLD11341.1 - hypothetical protein AUI97_09680 - Crenarchaeota archaeon 13_1_40CM_3_52_17 - 8 TMS

Uncharacterized protein of 135 aas and 4 TMSs
Example: UP of Spirochaetae bacterium HGW-Spirochaetae-5 (groundwater metagenome)
Protein: PKL16029.1 - hypothetical protein CVV49_18410 - Spirochaetae bacterium HGW-Spirochaetae-5 - 4 TMS

Uncharacterized protein of 189 aas and 6 TMSs in a 2 + 2 + 2 arrangement.
Example: UP of Beduini massiliensis
Protein: WP_082029286.1 - hypothetical protein - Beduini massiliensis - 6 TMS

This is The 4 TMS Phage Infection Protein possibly involved in LPS Export (4PIP) Family (TC 9.B.285).